MNXR163044: Metabolism (Formation/Degradation) of TrpArgAla

Reaction: L-alanine + L-arginine + L-tryptophan = Trp-Arg-Ala + H(+) + 2 H2O
Mass and charge balanced.

The same reaction in each source database:
- BiGG TRPARGALAr (Metabolism (Formation/Degradation) of TrpArgAla): L-Alanine + L-Arginine + L-Tryptophan = 2 H2O H2O + Tryptophanyl-Arginyl-Alanine
- VMH TRPARGALAr: 2 Water + Tryptophanyl-Arginyl-Alanine => L-alanine + L-arginine + L-tryptophan
